A drug

Properties
Formula: C23H25N6O5S2. H2SO4
Exact mass: 627.1002
Mol weight: 627.70

Efficacy
Antibacterial (veterinary), Cell wall biosynthesis inhibitor

Targets
penicillin binding protein

Pathways of the targets
Peptidoglycan biosynthesis (ko00550)

Class
Antibacterial
DG01710  beta-Lactam antibiotic
DG01714  Cephalosporin skeleton group
DG01488  Cephem
DG01804  Oxyimino beta-lactam

This drug is Cefquinome sulfate (USAN).
KEGG drug D03429

Classification
Drug groups > Antibacterial > DG01710  beta-Lactam antibiotic > DG01714  Cephalosporin skeleton group > DG01488  Cephem > DG01433  Cefquinome
Drug groups > Antibacterial > DG01804  Oxyimino beta-lactam > DG01433  Cefquinome
Antimicrobials > Antibacterials > Cell wall biosynthesis inhibitor, beta-lactam > Other cephalosporin

Comment
Cephalosporins
Chemical structure group: DG01433

Cross-references
CAS: 118443-89-3
PubChem: 17397569
LigandBox: D03429
